Pathway: dTTP biosynthesis
Organism: Enterobacter sp. (strain 638)

Class: Pyrimidine metabolism

Member: Thymidylate synthase, gene thyA (Ent638_3269), UniProt A4WE03, EC 2.1.1.45
  dUMP + (6R)-5,10-methylene-5,6,7,8-tetrahydrofolate = 7,8-dihydrofolate + dTMP [RHEA:12104]
  Location: Cytoplasm
  Function: Catalyzes the reductive methylation of 2'-deoxyuridine-5'-monophosphate (dUMP) to 2'-deoxythymidine-5'-monophosphate (dTMP) while utilizing 5,10-methylenetetrahydrofolate (mTHF) as the methyl donor and reductant in the reaction, yielding dihydrofolate (DHF) as a by-product. This enzymatic reaction provides an intracellular de novo source of dTMP, an essential precursor for DNA biosynthesis.
  Evidence for the pathway: by sequence model
